3-(6-isobutyl-9-methoxy-1,4-dioxo-1,2,3,4,6,7,12,12a-octahydropyrazino(1',2'-1,6)pyrido(3,4-b)indol-3-yl)propionic acid tert-butyl ester
Capra hircus, Comparative Toxicogenomics Database, MeSH C541506

3-(6-isobutyl-9-methoxy-1,4-dioxo-1,2,3,4,6,7,12,12a-octahydropyrazino(1',2'-1,6)pyrido(3,4-b)indol-3-yl)propionic acid tert-butyl ester results in decreased activity of protein:
- ABCG2 (PMID 24389113)

Interactions in context:
- 3-(6-isobutyl-9-methoxy-1,4-dioxo-1,2,3,4,6,7,12,12a-octahydropyrazino(1',2'-1,6)pyrido(3,4-b)indol-3-yl)propionic acid tert-butyl ester inhibits the reaction [ABCG2 protein results in increased transport of bisbenzimide ethoxide trihydrochloride] (PMID 24389113)
- 3-(6-isobutyl-9-methoxy-1,4-dioxo-1,2,3,4,6,7,12,12a-octahydropyrazino(1',2'-1,6)pyrido(3,4-b)indol-3-yl)propionic acid tert-butyl ester inhibits the reaction [prochloraz promotes the reaction [ABCG2 protein results in increased transport of bisbenzimide ethoxide trihydrochloride]] (PMID 24389113)
- 3-(6-isobutyl-9-methoxy-1,4-dioxo-1,2,3,4,6,7,12,12a-octahydropyrazino(1',2'-1,6)pyrido(3,4-b)indol-3-yl)propionic acid tert-butyl ester inhibits the reaction [prochloraz results in increased activity of ABCG2 protein] (PMID 24389113)
- 3-(6-isobutyl-9-methoxy-1,4-dioxo-1,2,3,4,6,7,12,12a-octahydropyrazino(1',2'-1,6)pyrido(3,4-b)indol-3-yl)propionic acid tert-butyl ester inhibits the reaction [Tetrachlorodibenzodioxin promotes the reaction [ABCG2 protein results in increased transport of bisbenzimide ethoxide trihydrochloride]] (PMID 24389113)
- 3-(6-isobutyl-9-methoxy-1,4-dioxo-1,2,3,4,6,7,12,12a-octahydropyrazino(1',2'-1,6)pyrido(3,4-b)indol-3-yl)propionic acid tert-butyl ester inhibits the reaction [Tetrachlorodibenzodioxin results in increased activity of ABCG2 protein] (PMID 24389113)

Effects on cell and tissue processes:
- 3-(6-isobutyl-9-methoxy-1,4-dioxo-1,2,3,4,6,7,12,12a-octahydropyrazino(1',2'-1,6)pyrido(3,4-b)indol-3-yl)propionic acid tert-butyl ester inhibits the reaction [ABCG2 protein affects positive regulation of transport], in Madin Darby Canine Kidney Cells (PMID 24389113)
- 3-(6-isobutyl-9-methoxy-1,4-dioxo-1,2,3,4,6,7,12,12a-octahydropyrazino(1',2'-1,6)pyrido(3,4-b)indol-3-yl)propionic acid tert-butyl ester inhibits the reaction [prochloraz promotes the reaction [ABCG2 protein affects positive regulation of transport]], in Madin Darby Canine Kidney Cells (PMID 24389113)
- 3-(6-isobutyl-9-methoxy-1,4-dioxo-1,2,3,4,6,7,12,12a-octahydropyrazino(1',2'-1,6)pyrido(3,4-b)indol-3-yl)propionic acid tert-butyl ester inhibits the reaction [Tetrachlorodibenzodioxin promotes the reaction [ABCG2 protein affects positive regulation of transport]], in Madin Darby Canine Kidney Cells (PMID 24389113)
